Regulon: Zur regulon
Organism: Actinosynnema mirum DSM 43827
Source: RegPrecise 3
Regulator type: Transcription factor
Regulation mode: repressor
Size: 18 genes in 7 operons
Method: comparative genomics reconstruction; positions are relative to the first gene's start codon
Biological process: Zinc homeostasis
Effector: Zinc ion, (Zn2+)
Regulator family: FUR
Regulator locus tag: Amir_1261, Amir_4413
Regulog: Zur - Frankineae/Propionibacterineae/Pseudonocardiaceae

Regulated operons:
Operon zur
  Site: ATTGAAAACGATTGTCTTT at -55 (score 5.5)
  zur (Amir_4413): Zinc homeostasis transcriptional regulator Zur, Fur family
Operon Amir_3101-Amir_3100
  Site: GTTGAAAACCGTTGTCATT at -65 (score 5.7)
  Amir_3101: Surface-anchored repeat, actinobacteria
  Amir_3100: Surface-anchored repeat, actinobacteria
Operon znuA-znuC-znuB
  Site: CTCGACAACGGTTACCATT at -49 (score 5.2)
  znuA (Amir_0352): Zinc ABC transporter, periplasmic-binding protein ZnuA
  znuC (Amir_0353): Zinc ABC transporter, ATP-binding protein ZnuC
  znuB (Amir_0354): Zinc ABC transporter, inner membrane permease protein ZnuB
Operon rpmB2-rpmG2-rpsN2-rpsR2
  Site: GGTGAAAATGATTGTCATT at -39 (score 5.3)
  rpmB2 (Amir_0607): LSU ribosomal protein L28p
  rpmG2 (Amir_0606): LSU ribosomal protein L33p
  rpsN2 (Amir_0605): SSU ribosomal protein S14p
  rpsR2 (Amir_0604): SSU ribosomal protein S18p
Operon znuA3-Amir_4769-znuC3-znuB3
  Site: ATTGAAAACGGTTGTCGTT at -78 (score 5.9)
  znuA3 (Amir_4768): Zinc ABC transporter, periplasmic-binding protein ZnuA
  Amir_4769: hypothetical protein
  znuC3 (Amir_4770): Zinc ABC transporter, ATP-binding protein ZnuC
  znuB3 (Amir_4771): Zinc ABC transporter, inner membrane permease protein ZnuB
Operon TIGR03773
  Site: ATTGAAAATGATTGTCCTT at -60 (score 5.5)
  TIGR03773 (Amir_4776): Conserved hypothetical protein CHP03773, ABC transporter-like
Operon yciC-rpmE2-rpmF2
  Site: AATGACAATCGTTTCCGTT at -52 (score 5.5)
  yciC (Amir_4416): Putative metal chaperone, involved in Zn homeostasis, GTPase of COG0523 family
  rpmE2 (Amir_4415): LSU ribosomal protein L31p
  rpmF2 (Amir_4414): LSU ribosomal protein L32p
